Pathway figure: Brain Glucose and Lactate Metabolism
Paper: Glucose Metabolism, Lactate, Lactylation and Alzheimer’s Disease. Shuangshuang Hai, et al. Aging Dis. 2026 Jun 9;17(4). PMC13256522, F1

Caption: Schematic Diagram of Brain Glucose and Lactate Metabolism. Glucose crosses the blood-brain barrier (BBB) into the brain via glucose transporters (GLUT) and is phosphorylated by hexokinase (HK) to produce glucose-6-phosphate (G-6-P). G-6-P can initially undergo glycolysis, resulting in the production of two pyruvate molecules, which can then enter the mitochondria for metabolism through the tricarboxylic acid (TCA) cycle and oxidative phosphorylation (OXPHOS). Pyruvate can be reduced to lactate-by-lactate dehydrogenase (LDH). This lactate can be released into the extracellular space via monocarboxylate transporters (MCT). Additionally, G-6-P can generate NADPH through the pentose phosphate pathway (PPP). Dysfunction of glucose metabolism in the brain is a critical factor in the development of Alzheimer's disease (AD). Glucose is converted to pyruvate through glycolytic enzymes in astrocytes. Under hypoxic conditions, pyruvate is catalyzed to lactate by LDHA, which can then be transported to the astrocyte-neuron interstitial space via MCTs, subsequently taken up by neurons through MCT2. Lactate is converted back to pyruvate by LDH, and pyruvate enters the TCA cycle to produce energy, meeting the needs for synaptic transmission and neuronal excitability. In AD, Aβ reduces the efficiency of oxidative phosphorylation in mitochondria, leading to increased levels of reactive oxygen species (ROS), stabilizing HIF-1α, and inducing genes responsive to HIF-1, including those involved in glycolysis. This ultimately results in upregulation of glycolysis, mitochondrial dysfunction, neuroinflammation, and tau pathology in the brains of individuals with AD. Abbreviations: F-6-P, fructose-6-phosphate; F-1,6-P2, fructose-1,6-bisphosphate; GA3P, glyceraldehyde-3-phosphate; ANLS, astrocyte-neuron lactate shuttle; LDH, lactate dehydrogenase
